Abcc9 mouse PMID:24037327
Organism: Mus musculus
Type: Gene Ontology causal activity model
Gene products: Abcc9

Activities:
1. activity of Abcc9 [PMID 24037327]
   occurs in: plasma membrane [PMID 24037327]

2. activity of Abcc9 [PMID 24037327]
   is causally upstream of or within action potential [PMID 24037327]

3. activity of Abcc9 [PMID 24037327]
   is causally upstream of or within cellular response to xenobiotic stimulus [PMID 24037327]

4. activity of Abcc9 [PMID 24037327]
   is causally upstream of or within cellular response to calcium ion [PMID 24037327]

5. activity of Abcc9 [PMID 24037327]
   is causally upstream of or within cellular response to ATP [PMID 24037327]
Other statements:
- Abcc9
- action potential
- cellular response to ATP
- cellular response to calcium ion
- cellular response to xenobiotic stimulus
- molecular_function